Equation: 3-oxopropanoate + NAD(+) + H2O = malonate + NADH + 2 H(+)
Participants:
- 3-oxopropanoate: CHEBI:33190; formula C3H3O3, charge -1; SMILES O=CCC(=O)[O-]
- NAD(+) [NAD(1−)]: CHEBI:57540; formula C21H26N7O14P2, charge -1; SMILES NC(=O)c1ccc[n+]([C@@H]2O[C@H](COP(=O)([O-])OP(=O)([O-])OC[C@H]3O[C@@H](n4cnc5c(N)ncnc54)[C@H](O)[C@@H]3O)[C@@H](O)[C@H]2O)c1
- H2O [water]: CHEBI:15377; formula H2O, charge 0; SMILES O
- malonate [malonate(2−)]: CHEBI:15792; formula C3H2O4, charge -2; SMILES O=C([O-])CC(=O)[O-]
- NADH [NADH(2−)]: CHEBI:57945; formula C21H27N7O14P2, charge -2; SMILES NC(=O)C1=CN([C@@H]2O[C@H](COP(=O)([O-])OP(=O)([O-])OC[C@H]3O[C@@H](n4cnc5c(N)ncnc54)[C@H](O)[C@@H]3O)[C@@H](O)[C@H]2O)C=CC1
- 2 x H(+) [hydron]: CHEBI:15378; formula H, charge 1; SMILES [H+]
Reaction SMILES (left to right): [H]C(=O)CC(=O)[O-].NC(=O)C1=CC=C[N+]([C@@H]2O[C@H](COP(=O)([O-])OP(=O)([O-])OC[C@H]3O[C@@H](N4C=NC5=C4N=CN=C5N)[C@H](O)[C@@H]3O)[C@@H](O)[C@H]2O)=C1.[H]O[H]>>O=C([O-])CC(=O)[O-].NC(=O)C1=CN([C@@H]2O[C@H](COP(=O)([O-])OP(=O)([O-])OC[C@H]3O[C@@H](N4C=NC5=C4N=CN=C5N)[C@H](O)[C@@H]3O)[C@@H](O)[C@H]2O)C=CC1.[H+].[H+]
Status: approved, chemically balanced.
Specific form of: an aldehyde + NAD(+) + H2O = a carboxylate + NADH + 2 H(+) (RHEA:16185)

Literature: PMID:13727610

Enzyme classification: EC 1.2.1.15, malonate-semialdehyde dehydrogenase
Gene Ontology function: GO:0033722 malonate-semialdehyde dehydrogenase [NAD(P)+] activity
Cross-references: MetaCyc MALONATE-SEMIALDEHYDE-DEHYDROGENASE-RXN; KEGG R01604
Rhea entry RHEA:20045.
